AHR-complex-ligand

Organism: Homo sapiens
Modifications: 2,3,7,8-tetrachlorodibenzo-p-dioxin on AHR

Subunits
Aryl hydrocarbon receptor (AHR, UniProt P35869). Ligand-activated transcriptional activator. Binds to the XRE promoter region of genes it activates. Activates the expression of multiple phase I and II xenobiotic chemical metabolizing enzyme genes (such as the CYP1A1 gene). Mediates biochemical and toxic effects of halogenated aromatic hydrocarbons. Involved in cell-cycle regulation. Likely to play an important role in the development and maturation of many tissues. Regulates the circadian clock by inhibiting the basal and circadian expression of the core circadian component PER1. Inhibits PER1 by repressing the CLOCK-ARNTL/BMAL1 heterodimer mediated transcriptional activation of PER1.
Heat shock protein HSP 90-alpha (HSP90AA1, UniProt P07900). Molecular chaperone that promotes the maturation, structural maintenance and proper regulation of specific target proteins involved for instance in cell cycle control and signal transduction. Undergoes a functional cycle that is linked to its ATPase activity which is essential for its chaperone activity. This cycle probably induces conformational changes in the client proteins, thereby causing their activation. Interacts dynamically with various co-chaperones that modulate its substrate recognition, ATPase cycle and chaperone function (PubMed:11274138, PubMed:15577939, PubMed:15937123, PubMed:27353360, PubMed:29127155). Engages with a range of client protein classes via its interaction with various co-chaperone proteins or complexes, that act as adapters, simultaneously able to interact with the specific client and the central chaperone itself (PubMed:29127155). Recruitment of ATP and co-chaperone followed by client protein forms a functional chaperone. After the completion of the chaperoning process, properly folded client protein and co-chaperone leave HSP90 in an ADP-bound partially open conformation and finally, ADP is released from HSP90 which acquires an open conformation for the next cycle (PubMed:27295069, PubMed:26991466). Apart from its chaperone activity, it also plays a role in the regulation of the transcription machinery. HSP90 and its co-chaperones modulate transcription at least at three different levels (PubMed:25973397). In the first place, they alter the steady-state levels of certain transcription factors in response to various physiological cues(PubMed:25973397). Second, they modulate the activity of certain epigenetic modifiers, such as histone deacetylases or DNA methyl transferases, and thereby respond to the change in the environment (PubMed:25973397). Third, they participate in the eviction of histones from the promoter region of certain genes and thereby turn on gene expression (PubMed:25973397). Binds bacterial lipopolysaccharide (LPS) and mediates LPS-induced inflammatory response, including TNF secretion by monocytes (PubMed:11276205). Antagonizes STUB1-mediated inhibition of TGF-beta signaling via inhibition of STUB1-mediated SMAD3 ubiquitination and degradation (PubMed:24613385).

Reactions it takes part in
Aryl hydrocarbon receptor + Heat shock protein HSP 90-alpha + 2,3,7,8-tetrachlorodibenzo-p-dioxin => AHR-complex-ligand
AHR-complex-ligand => Heat shock protein HSP 90-alpha + AHR-ligand